Reaction class: C1x-C2b:*-*:C1x+C1z-C1b+C2c; C1y-C2b:C1z-*:C1b+C1z-C1b+C2c; C1y-C2b:C1z-*:C1x+C1z-C1b+C2c; C1z-C2c:C1y-*:C1a+C1a+C1x-C1a+C1a+C2b; C1z-C2c:C1y-*:C1a+C1x+C1y-C1a+C1b+C2b; C1z-C2c:O1a-*:C1a+C1x+C1y-C1a+C1b+C2b
KEGG reaction class RC02988 (atom-type changes at the reaction centre, the different atoms and the matched atoms)

## Substrate-product pairs
Geranylgeranyl diphosphate / Copal-8-ol diphosphate
Geranylgeranyl diphosphate / ent-8alpha-Hydroxylabd-13-en-15-yl diphosphate

## Reactions
Copal-8-ol diphosphate <=> Geranylgeranyl diphosphate + H2O (R09967)
ent-8alpha-Hydroxylabd-13-en-15-yl diphosphate <=> Geranylgeranyl diphosphate + H2O (R11820)

## Pathways
Diterpenoid biosynthesis (rn00904)
Biosynthesis of secondary metabolites (rn01110)

## Orthologs
copal-8-ol diphosphate hydratase [EC:4.2.1.133] (K20516)
copal-8-ol diphosphate hydratase / cis-abienol synthase [EC:4.2.1.133 4.2.3.140] (K20518)
ent-8alpha-hydroxylabd-13-en-15-yl diphosphate synthase [EC:4.2.1.173] (K22946)
